MNXR200960: reaction in the MetaNetX namespace

Reaction: H(+) + triphosphate + 2'-deoxyadenosine = dATP + H2O
Mass and charge balanced.
Compounds:
- H(+) (MNXM1; mnx:PROTON), H, charge 1, SMILES [H+]
- triphosphate (MNXM332; chebi:18036), O10P3, charge -5, SMILES O=P([O-])([O-])OP(=O)([O-])OP(=O)([O-])[O-]
- 2'-deoxyadenosine (MNXM625; chebi:17256), C10H13N5O3, charge 0, SMILES NC1=NC=NC2=C1N=CN2[C@H]1C[C@H](O)[C@@H](CO)O1
- dATP (MNXM286; chebi:61404), C10H12N5O12P3, charge -4, SMILES NC1=NC=NC2=C1N=CN2[C@H]1C[C@H](O)[C@@H](COP(=O)([O-])OP(=O)([O-])OP(=O)([O-])[O-])O1
- H2O (WATER; mnx:WATER), H2O, charge 0, SMILES [H]O[H]

The same reaction in each source database:
- Rhea 67648: dATP + H2O = 2'-deoxyadenosine + triphosphate + H(+)
